ABC transporters (pae02010)

Organism: Pseudomonas aeruginosa PAO1
Source: PAMDB

Reactions of these enzymes among the pathway's metabolites:
1. L-Aspartic acid + Adenosine triphosphate + Water => Adenosine diphosphate + Phosphate + Hydrogen ion + L-Aspartic acid + ADP; enzyme: Glutamate/aspartate periplasmic-binding protein (gltI), Glutamate/aspartate transport ATP-binding protein gltL (gltL), Glutamate/aspartate transport system permease protein gltJ (gltJ)
2. L-Valine + Adenosine triphosphate + Water => L-Valine + Adenosine diphosphate + Pyrophosphate + Hydrogen ion + ADP; enzyme: High-affinity branched-chain amino acid transport ATP-binding protein livF (livF), High-affinity branched-chain amino acid transport system permease protein livH (livH), High-affinity branched-chain amino acid transport system permease protein livM (livM)
3. L-Isoleucine + Adenosine triphosphate + Water => L-Isoleucine + Adenosine diphosphate + Phosphate + Hydrogen ion + ADP; enzyme: High-affinity branched-chain amino acid transport ATP-binding protein livF (livF), High-affinity branched-chain amino acid transport system permease protein livH (livH), High-affinity branched-chain amino acid transport system permease protein livM (livM)
4. L-Histidine + Adenosine triphosphate + Water => Adenosine diphosphate + Phosphate + Hydrogen ion + L-Histidine + ADP; enzyme: Histidine transport ATP-binding protein hisP (hisP), Histidine transport system permease protein hisM (hisM)
5. L-Lysine + Adenosine triphosphate + Water => Adenosine diphosphate + Phosphate + Hydrogen ion + L-Lysine + ADP; enzyme: Histidine transport ATP-binding protein hisP (hisP), Histidine transport system permease protein hisM (hisM)

Proteins:
Cytochrome c biogenesis ATP-binding export protein CcmA (ccmA, PA1475); D-ribose-binding periplasmic protein (rbsB, PA1946); Dipeptide transport ATP-binding protein dppD (dppD, PA4505); Dipeptide transport ATP-binding protein dppF (dppF, PA4506); Dipeptide transport system permease protein dppB (dppB, PA4503); Dipeptide transport system permease protein dppC (dppC, PA4504); Ferric enterobactin transport ATP-binding protein fepC (fepC, PA4158); Ferric enterobactin transport system permease protein fepD (fepD, PA4160); Ferric enterobactin transport system permease protein fepG (fepG, PA4161); Ferrienterobactin-binding periplasmic protein (fepB, PA4159); Glutamate/aspartate periplasmic-binding protein (gltI, PA1342); Glutamate/aspartate transport ATP-binding protein gltL (gltL, PA1339); Glutamate/aspartate transport system permease protein gltJ (gltJ, PA1341); Glutamate/aspartate transport system permease protein gltK (gltK, PA1340); Heme exporter protein B (ccmB, PA1476); Heme exporter protein C (ccmC, PA1477); High-affinity branched-chain amino acid transport ATP-binding protein livF (livF, PA1070); High-affinity branched-chain amino acid transport ATP-binding protein livG (livG, PA1071); High-affinity branched-chain amino acid transport system permease protein livH (livH, PA1073); High-affinity branched-chain amino acid transport system permease protein livM (livM, PA1072); High-affinity zinc uptake system membrane protein znuB (znuB, PA5501); High-affinity zinc uptake system protein znuA (znuA, PA5498); Histidine transport ATP-binding protein hisP (hisP, PA2926); Histidine transport system permease protein hisM (hisM, PA2925); Histidine transport system permease protein hisQ (hisQ, PA2924); Histidine-binding periplasmic protein (hisJ, PA2923); Leucine-specific-binding protein (livK, PA1074); Lipid A export ATP-binding/permease protein msbA (msbA, PA4997); Lipopolysaccharide export system ATP-binding protein lptB (lptB, PA4461); Lipopolysaccharide export system permease protein lptF (lptF, PA3828); Lipopolysaccharide export system permease protein lptG (lptG, PA3827); Maltose/maltodextrin import ATP-binding protein MalK (malK, PA2341); Molybdate-binding periplasmic protein (modA, PA1863); Molybdenum import ATP-binding protein ModC (modC, PA1861); Molybdenum transport system permease protein modB (modB, PA1862); Periplasmic dipeptide transport protein (dppA, PA4496); Phosphate import ATP-binding protein pstB (pstB, PA5366); Phosphate transport system permease protein pstA (pstA, PA5367); Phosphate transport system permease protein pstC (pstC, PA5368); Phosphate-binding protein pstS (pstS, PA5369); Phosphonates import ATP-binding protein PhnC (phnC, PA3384); Phosphonates-binding periplasmic protein (phnD, PA3383); Probable phospholipid ABC transporter permease protein mlaE (mlaE, PA4455); Putrescine transport ATP-binding protein potG (potG, PA0302); Putrescine transport system permease protein potH (potH, PA0303); Putrescine transport system permease protein potI (potI, PA0304); Putrescine-binding periplasmic protein (potF, PA1410); Ribose import ATP-binding protein RbsA (rbsA, PA1947); Ribose transport system permease protein rbsC (rbsC, PA1948); Spermidine/putrescine import ATP-binding protein PotA (potA, PA3607); Spermidine/putrescine transport system permease protein potB (potB, PA3608); Spermidine/putrescine transport system permease protein potC (potC, PA3609); Spermidine/putrescine-binding periplasmic protein (potD, PA3610); Uncharacterized amino-acid ABC transporter ATP-binding protein yecC (yecC, PA5152); Zinc import ATP-binding protein ZnuC (znuC, PA5500); sn-glycerol-3-phosphate import ATP-binding protein UgpC (ugpC, PA3187)

Metabolites:
4-Amino-5-hydroxymethyl-2-methylpyrimidine; 5-Aminolevulinic acid; ADP; Adenosine triphosphate; Betaine; Carnitine; Cellobiose; Choline; Cyanate; D-Glucose; D-Maltose; Ethylenediamine; Fe3+; Glutathione; Glycerol 3-phosphate; Glycine; Heme; Hydrogen carbonate; L-Alanine; L-Arabinose; L-Arginine; L-Aspartic acid; L-Glutamate; L-Glutamine; L-Histidine; L-Isoleucine; L-Leucine; L-Lysine; L-Phenylalanine; L-Proline; L-Serine; L-Threonine; L-Valine; LPS (1-O-antigen); LPS (4-O-antigen); Molybdate; N-Acetyl-D-glucosamine; Nitrate; Nitrite; Ornithine; Phosphate; Phosphonate; Putrescine; Ra-LPS; Ribose; Sodium; Spermidine; Sucrose; Sulfate; Taurine; Thiosulfate; Trehalose; Ubiquinol-8; Urea; Water; Zinc; alpha-Lactose; beta-D-Ribopyranose; beta-D-ribofuranose